Ribulose-phosphate 3-epimerase (rpe, PA0607); also called Pentose-5-phosphate 3-epimerase, PPE, R5P3E

Organism: Pseudomonas aeruginosa PAO1
General function: Involved in catalytic activity
Specific function: D-ribulose 5-phosphate = D-xylulose 5- phosphate

Pathways
Carbon fixation in photosynthetic organisms (pae00710); Metabolic pathways (pae01100); Microbial metabolism in diverse environments (pae01120); Pentose and glucuronate interconversions (pae00040); Pentose phosphate pathway (pae00030)

Reactions
D-Ribulose 5-phosphate <=> Xylulose 5-phosphate

Metabolites
D-Ribulose 5-phosphate; Xylulose 5-phosphate

Gene Ontology
Function: catalytic activity; isomerase activity; racemase and epimerase activity; racemase and epimerase activity, acting on carbohydrates and derivatives; ribulose-phosphate 3-epimerase activity
Process: carbohydrate metabolic process; metabolic process; primary metabolic process